# cortisol O-acetyltransferase
EC 2.3.1.27
Class: Transferases > Acyltransferases > Transferring groups other than aminoacyl groups
Systematic name: acetyl-CoA:cortisol O-acetyltransferase
Also called: cortisol acetyltransferase; corticosteroid acetyltransferase; corticosteroid-21-O-acetyltransferase

Reaction:
  acetyl-CoA + cortisol = CoA + cortisol 21-acetate

Reactions in KEGG:
  Acetyl-CoA + Cortisol <=> CoA + Cortisol 21-acetate (R02837)

Substrates:
  acetyl-CoA; cortisol

Products:
  CoA; cortisol 21-acetate

History:
  EC 2.3.1.27 created 1972

References:
  Thomas PJ. Cortisol acetyltransferase from baboon brain. Biochem J 109:695-6 (1968) PMID:4971640
